BioModels MODEL1009150000: Gille2010_HepatoNet1_Metabolic_Network (part 1 of 11)

Publication: PMID 20823849

This is the genome-scale metabolic network of a hepatocyte described in the article:
HepatoNet1: a comprehensive metabolic reconstruction of the human hepatocyte for the analysis of liver physiology.
Gille C, Bölling C, Hoppe A, Bulik S, Hoffmann S, Hübner K, Karlstädt A, Ganeshan R, König M, Rother K, Weidlich M, Behre J and Holzhütter HG. Mol Syst Biol. 2010 Sep 7;6:411.; PmID: 20823849 , DOI: 10.1038/msb.2010.62
Abstract:
We present HepatoNet1, the first reconstruction of a comprehensive metabolic network of the human hepatocyte that is shown to accomplish a large canon of known metabolic liver functions. The network comprises 777 metabolites in six intracellular and two extracellular compartments and 2539 reactions, including 1466 transport reactions. It is based on the manual evaluation of >1500 original scientific research publications to warrant a high-quality evidence-based model. The final network is the result of an iterative process of data compilation and rigorous computational testing of network functionality by means of constraint-based modeling techniques. Taking the hepatic detoxification of ammonia as an example, we show how the availability of nutrients and oxygen may modulate the interplay of various metabolic pathways to allow an efficient response of the liver to perturbations of the homeostasis of blood compounds.
This model was taken from the supplementary materials of the article. Only the notes and the compartment names were slightly altered.

Compartments: lysosome (size 1); nucleus (size 1); peroxysome (size 1); Golgi_EndoplasmaticReticulum (size 1); cytosol (size 1); bile_canaliculus (size 1); mitochondrion (size 1); extracellular_sinusoidal_space (size 1)

Species
- Albumin(c): symbol HC00001_c; in cytosol
- Albumin(s): symbol HC00001_s; in extracellular_sinusoidal_space; fixed
- Albumin(l): symbol HC00001_l; in lysosome
- Antichymotrypsin(c): symbol HC00002_c; in cytosol
- Antichymotrypsin(s): symbol HC00002_s; in extracellular_sinusoidal_space; fixed
- Antichymotrypsin(l): symbol HC00002_l; in lysosome
- Antitrypsin(c): symbol HC00003_c; in cytosol
- Antitrypsin(s): symbol HC00003_s; in extracellular_sinusoidal_space; fixed
- Antitrypsin(l): symbol HC00003_l; in lysosome
- ApoA1(r): symbol HC00004_r; in Golgi_EndoplasmaticReticulum
- ApoA1(c): symbol HC00004_c; in cytosol
- ApoA1(s): symbol HC00004_s; in extracellular_sinusoidal_space; fixed
- ApoA1(l): symbol HC00004_l; in lysosome
- ApoB100(r): symbol HC00005_r; in Golgi_EndoplasmaticReticulum
- ApoB100(c): symbol HC00005_c; in cytosol
- ApoB100(l): symbol HC00005_l; in lysosome
- ApoC1(r): symbol HC00006_r; in Golgi_EndoplasmaticReticulum; fixed
- ApoC1(c): symbol HC00006_c; in cytosol
- ApoC2(r): symbol HC00007_r; in Golgi_EndoplasmaticReticulum; fixed
- ApoC2(c): symbol HC00007_c; in cytosol
- ApoC3(r): symbol HC00008_r; in Golgi_EndoplasmaticReticulum; fixed
- ApoC3(c): symbol HC00008_c; in cytosol
- ApoE(r): symbol HC00009_r; in Golgi_EndoplasmaticReticulum
- ApoE(c): symbol HC00009_c; in cytosol
- ApoE(l): symbol HC00009_l; in lysosome
- H2O(r): symbol HC00011_r; in Golgi_EndoplasmaticReticulum
- H2O(c): symbol HC00011_c; in cytosol
- H2O(s): symbol HC00011_s; in extracellular_sinusoidal_space
- H2O(l): symbol HC00011_l; in lysosome
- H2O(m): symbol HC00011_m; in mitochondrion
- H2O(n): symbol HC00011_n; in nucleus
- H2O(p): symbol HC00011_p; in peroxysome
- ATP(r): symbol HC00012_r; in Golgi_EndoplasmaticReticulum
- ATP(c): symbol HC00012_c; in cytosol; fixed
- ATP(s): symbol HC00012_s; in extracellular_sinusoidal_space; fixed
- ATP(l): symbol HC00012_l; in lysosome
- ATP(m): symbol HC00012_m; in mitochondrion
- ATP(p): symbol HC00012_p; in peroxysome
- NAD+(r): symbol HC00013_r; in Golgi_EndoplasmaticReticulum
- NAD+(c): symbol HC00013_c; in cytosol
- NAD+(m): symbol HC00013_m; in mitochondrion
- NAD+(p): symbol HC00013_p; in peroxysome
- NADH(r): symbol HC00014_r; in Golgi_EndoplasmaticReticulum
- NADH(c): symbol HC00014_c; in cytosol; fixed
- NADH(m): symbol HC00014_m; in mitochondrion
- NADH(p): symbol HC00014_p; in peroxysome
- NADPH(r): symbol HC00015_r; in Golgi_EndoplasmaticReticulum
- NADPH(c): symbol HC00015_c; in cytosol; fixed
- NADPH(m): symbol HC00015_m; in mitochondrion
- NADPH(p): symbol HC00015_p; in peroxysome
- NADP+(r): symbol HC00016_r; in Golgi_EndoplasmaticReticulum
- NADP+(c): symbol HC00016_c; in cytosol
- NADP+(m): symbol HC00016_m; in mitochondrion
- NADP+(p): symbol HC00016_p; in peroxysome
- O2(r): symbol HC00017_r; in Golgi_EndoplasmaticReticulum
- O2(c): symbol HC00017_c; in cytosol
- O2(s): symbol HC00017_s; in extracellular_sinusoidal_space; fixed
- O2(m): symbol HC00017_m; in mitochondrion
- O2(p): symbol HC00017_p; in peroxysome
- ADP(r): symbol HC00018_r; in Golgi_EndoplasmaticReticulum
- ADP(c): symbol HC00018_c; in cytosol
- ADP(s): symbol HC00018_s; in extracellular_sinusoidal_space; fixed
- ADP(l): symbol HC00018_l; in lysosome
- ADP(m): symbol HC00018_m; in mitochondrion
- ADP(p): symbol HC00018_p; in peroxysome
- Pi(r): symbol HC00019_r; in Golgi_EndoplasmaticReticulum
- Pi(c): symbol HC00019_c; in cytosol
- Pi(s): symbol HC00019_s; in extracellular_sinusoidal_space; fixed
- Pi(l): symbol HC00019_l; in lysosome
- Pi(m): symbol HC00019_m; in mitochondrion
- Pi(p): symbol HC00019_p; in peroxysome
- CoA(r): symbol HC00020_r; in Golgi_EndoplasmaticReticulum
- CoA(c): symbol HC00020_c; in cytosol; fixed
- CoA(m): symbol HC00020_m; in mitochondrion
- CoA(p): symbol HC00020_p; in peroxysome
- CO2(r): symbol HC00021_r; in Golgi_EndoplasmaticReticulum
- CO2(b): symbol HC00021_b; in bile_canaliculus; fixed
- CO2(c): symbol HC00021_c; in cytosol
- CO2(s): symbol HC00021_s; in extracellular_sinusoidal_space; fixed
- CO2(m): symbol HC00021_m; in mitochondrion
- CO2(p): symbol HC00021_p; in peroxysome
- PPi(r): symbol HC00023_r; in Golgi_EndoplasmaticReticulum
- PPi(c): symbol HC00023_c; in cytosol; fixed
- PPi(s): symbol HC00023_s; in extracellular_sinusoidal_space; fixed
- PPi(m): symbol HC00023_m; in mitochondrion
- PPi(n): symbol HC00023_n; in nucleus
- PPi(p): symbol HC00023_p; in peroxysome
- NH3(c): symbol HC00024_c; in cytosol
- NH3(s): symbol HC00024_s; in extracellular_sinusoidal_space; fixed
- NH3(m): symbol HC00024_m; in mitochondrion
- UDP(r): symbol HC00025_r; in Golgi_EndoplasmaticReticulum
- UDP(c): symbol HC00025_c; in cytosol
- UDP(s): symbol HC00025_s; in extracellular_sinusoidal_space; fixed
- FAD(c): symbol HC00026_c; in cytosol; fixed
- FAD(s): symbol HC00026_s; in extracellular_sinusoidal_space; fixed
- FAD(m): symbol HC00026_m; in mitochondrion
- Pyridoxal-P(c): symbol HC00028_c; in cytosol; fixed
- Pyridoxal-P(s): symbol HC00028_s; in extracellular_sinusoidal_space; fixed
- SAM(c): symbol HC00029_c; in cytosol
- AMP(r): symbol HC00030_r; in Golgi_EndoplasmaticReticulum
- AMP(c): symbol HC00030_c; in cytosol
- AMP(s): symbol HC00030_s; in extracellular_sinusoidal_space; fixed
- AMP(m): symbol HC00030_m; in mitochondrion
- AMP(p): symbol HC00030_p; in peroxysome
- SAH(c): symbol HC00031_c; in cytosol
- Pyruvate(c): symbol HC00032_c; in cytosol
- Pyruvate(s): symbol HC00032_s; in extracellular_sinusoidal_space; fixed
- Pyruvate(m): symbol HC00032_m; in mitochondrion
- Pyruvate(p): symbol HC00032_p; in peroxysome
- Acetyl-CoA(r): symbol HC00033_r; in Golgi_EndoplasmaticReticulum
- Acetyl-CoA(c): symbol HC00033_c; in cytosol
- Acetyl-CoA(m): symbol HC00033_m; in mitochondrion
- Acetyl-CoA(p): symbol HC00033_p; in peroxysome
- Glutamate(c): symbol HC00034_c; in cytosol; fixed
- Glutamate(s): symbol HC00034_s; in extracellular_sinusoidal_space; fixed
- Glutamate(l): symbol HC00034_l; in lysosome
- Glutamate(m): symbol HC00034_m; in mitochondrion
- AKG(c): symbol HC00035_c; in cytosol
- AKG(s): symbol HC00035_s; in extracellular_sinusoidal_space; fixed
- AKG(m): symbol HC00035_m; in mitochondrion
- AKG(p): symbol HC00035_p; in peroxysome
- H2O2(c): symbol HC00036_c; in cytosol
- H2O2(s): symbol HC00036_s; in extracellular_sinusoidal_space; fixed
- H2O2(m): symbol HC00036_m; in mitochondrion
- H2O2(p): symbol HC00036_p; in peroxysome
- UDP-glucose(r): symbol HC00038_r; in Golgi_EndoplasmaticReticulum
- UDP-glucose(c): symbol HC00038_c; in cytosol; fixed
- UDP-glucose(s): symbol HC00038_s; in extracellular_sinusoidal_space; fixed
- Glucose(r): symbol HC00040_r; in Golgi_EndoplasmaticReticulum
- Glucose(c): symbol HC00040_c; in cytosol
- Glucose(s): symbol HC00040_s; in extracellular_sinusoidal_space; fixed
- Heme(c): symbol HC00041_c; in cytosol; fixed
- Heme(m): symbol HC00041_m; in mitochondrion; fixed
- Acetate(c): symbol HC00042_c; in cytosol
- Acetate(s): symbol HC00042_s; in extracellular_sinusoidal_space; fixed
- Acetate(m): symbol HC00042_m; in mitochondrion
- GDP(c): symbol HC00043_c; in cytosol
- GDP(s): symbol HC00043_s; in extracellular_sinusoidal_space; fixed
- GDP(m): symbol HC00043_m; in mitochondrion
- OAA(c): symbol HC00044_c; in cytosol
- OAA(m): symbol HC00044_m; in mitochondrion
- Glycine(c): symbol HC00045_c; in cytosol; fixed
- Glycine(s): symbol HC00045_s; in extracellular_sinusoidal_space; fixed
- Glycine(l): symbol HC00045_l; in lysosome
- Glycine(m): symbol HC00045_m; in mitochondrion
- Alanine(c): symbol HC00048_c; in cytosol; fixed
- Alanine(s): symbol HC00048_s; in extracellular_sinusoidal_space; fixed
- Alanine(l): symbol HC00048_l; in lysosome
- Alanine(m): symbol HC00048_m; in mitochondrion
- Succinate(c): symbol HC00049_c; in cytosol
- Succinate(s): symbol HC00049_s; in extracellular_sinusoidal_space; fixed
- Succinate(m): symbol HC00049_m; in mitochondrion
- UDP-N-acetylglucosamine(r): symbol HC00050_r; in Golgi_EndoplasmaticReticulum
- UDP-N-acetylglucosamine(c): symbol HC00050_c; in cytosol; fixed
- GTP(c): symbol HC00051_c; in cytosol; fixed
- GTP(s): symbol HC00051_s; in extracellular_sinusoidal_space; fixed
- GTP(m): symbol HC00051_m; in mitochondrion
- GTP(n): symbol HC00051_n; in nucleus
- Lysine(c): symbol HC00053_c; in cytosol; fixed
- Lysine(s): symbol HC00053_s; in extracellular_sinusoidal_space; fixed
- Lysine(l): symbol HC00053_l; in lysosome
- Lysine(m): symbol HC00053_m; in mitochondrion
- Aspartate(c): symbol HC00055_c; in cytosol; fixed
- Aspartate(s): symbol HC00055_s; in extracellular_sinusoidal_space; fixed
- Aspartate(l): symbol HC00055_l; in lysosome
- Aspartate(m): symbol HC00055_m; in mitochondrion
- GSH(c): symbol HC00056_c; in cytosol
- GSH(s): symbol HC00056_s; in extracellular_sinusoidal_space; fixed
- GSH(m): symbol HC00056_m; in mitochondrion
- UDP-galactose(r): symbol HC00057_r; in Golgi_EndoplasmaticReticulum
- UDP-galactose(c): symbol HC00057_c; in cytosol; fixed
- PAPS(c): symbol HC00058_c; in cytosol; fixed
- PAP(c): symbol HC00059_c; in cytosol
- CMP(r): symbol HC00060_r; in Golgi_EndoplasmaticReticulum
- CMP(c): symbol HC00060_c; in cytosol
- CMP(s): symbol HC00060_s; in extracellular_sinusoidal_space; fixed
- CMP(m): symbol HC00060_m; in mitochondrion
- Formate(r): symbol HC00061_r; in Golgi_EndoplasmaticReticulum
- Formate(c): symbol HC00061_c; in cytosol
- Formate(s): symbol HC00061_s; in extracellular_sinusoidal_space; fixed
- Formate(m): symbol HC00061_m; in mitochondrion
- Formate(n): symbol HC00061_n; in nucleus
- Sulfate(b): symbol HC00062_b; in bile_canaliculus; fixed
- Sulfate(c): symbol HC00062_c; in cytosol
- Sulfate(s): symbol HC00062_s; in extracellular_sinusoidal_space; fixed
- Sulfate(m): symbol HC00062_m; in mitochondrion
- FMN(c): symbol HC00064_c; in cytosol
- Arginine(c): symbol HC00065_c; in cytosol; fixed
- Arginine(s): symbol HC00065_s; in extracellular_sinusoidal_space; fixed
- Arginine(l): symbol HC00065_l; in lysosome
- Arginine(m): symbol HC00065_m; in mitochondrion
- CTP(c): symbol HC00066_c; in cytosol; fixed
- CTP(s): symbol HC00066_s; in extracellular_sinusoidal_space; fixed
- CTP(m): symbol HC00066_m; in mitochondrion
- CTP(n): symbol HC00066_n; in nucleus
- Glutamine(c): symbol HC00067_c; in cytosol; fixed
- Glutamine(s): symbol HC00067_s; in extracellular_sinusoidal_space; fixed
- Glutamine(l): symbol HC00067_l; in lysosome
- Glutamine(m): symbol HC00067_m; in mitochondrion
- Serine(c): symbol HC00068_c; in cytosol; fixed
- Serine(s): symbol HC00068_s; in extracellular_sinusoidal_space; fixed
- Serine(l): symbol HC00068_l; in lysosome
- Serine(m): symbol HC00068_m; in mitochondrion
- Formaldehyde(c): symbol HC00070_c; in cytosol
- Formaldehyde(s): symbol HC00070_s; in extracellular_sinusoidal_space; fixed
- Thiamin-PP(m): symbol HC00071_m; in mitochondrion
- Ascorbate(c): symbol HC00074_c; in cytosol
- Ascorbate(s): symbol HC00074_s; in extracellular_sinusoidal_space; fixed
- Methionine(c): symbol HC00075_c; in cytosol; fixed
- Methionine(s): symbol HC00075_s; in extracellular_sinusoidal_space; fixed
- Methionine(l): symbol HC00075_l; in lysosome
- Methionine(m): symbol HC00075_m; in mitochondrion
- PEP(c): symbol HC00076_c; in cytosol
- PEP(m): symbol HC00076_m; in mitochondrion
- UTP(c): symbol HC00077_c; in cytosol; fixed
- UTP(s): symbol HC00077_s; in extracellular_sinusoidal_space; fixed
- Ornithine(c): symbol HC00079_c; in cytosol
- Ornithine(s): symbol HC00079_s; in extracellular_sinusoidal_space; fixed
- Ornithine(m): symbol HC00079_m; in mitochondrion
- Tryptophan(c): symbol HC00080_c; in cytosol; fixed
- Tryptophan(s): symbol HC00080_s; in extracellular_sinusoidal_space; fixed
- Tryptophan(l): symbol HC00080_l; in lysosome
- Phenylalanine(c): symbol HC00081_c; in cytosol; fixed
- Phenylalanine(s): symbol HC00081_s; in extracellular_sinusoidal_space; fixed
- Phenylalanine(l): symbol HC00081_l; in lysosome
- Phenylalanine(m): symbol HC00081_m; in mitochondrion
- H+(PG)(c): symbol HC00083_c; in cytosol
- H+(PG)(s): symbol HC00083_s; in extracellular_sinusoidal_space; fixed
- H+(PG)(m): symbol HC00083_m; in mitochondrion
- H+(PG)(p): symbol HC00083_p; in peroxysome
- ITP(c): symbol HC00084_c; in cytosol
- ITP(s): symbol HC00084_s; in extracellular_sinusoidal_space; fixed
- Tyrosine(c): symbol HC00085_c; in cytosol; fixed
- Tyrosine(s): symbol HC00085_s; in extracellular_sinusoidal_space; fixed
- Tyrosine(l): symbol HC00085_l; in lysosome
- Tyrosine(m): symbol HC00085_m; in mitochondrion
- Malonyl-CoA(r): symbol HC00086_r; in Golgi_EndoplasmaticReticulum
- Malonyl-CoA(c): symbol HC00086_c; in cytosol
- Malonyl-CoA(m): symbol HC00086_m; in mitochondrion
- Malonyl-CoA(p): symbol HC00086_p; in peroxysome
- Acetaldehyde(c): symbol HC00087_c; in cytosol
- Acetaldehyde(s): symbol HC00087_s; in extracellular_sinusoidal_space; fixed
- Fructose-6P(c): symbol HC00088_c; in cytosol
- Urea(c): symbol HC00089_c; in cytosol
- Urea(s): symbol HC00089_s; in extracellular_sinusoidal_space; fixed
- Urea(m): symbol HC00089_m; in mitochondrion
- Sucrose(s): symbol HC00091_s; in extracellular_sinusoidal_space; fixed
- Succinyl-CoA(m): symbol HC00093_m; in mitochondrion
- Glucose-6P(r): symbol HC00094_r; in Golgi_EndoplasmaticReticulum
- Glucose-6P(c): symbol HC00094_c; in cytosol
- sn-Glycerol-3P(c): symbol HC00095_c; in cytosol
- sn-Glycerol-3P(m): symbol HC00095_m; in mitochondrion
- sn-Glycerol-3P(p): symbol HC00095_p; in peroxysome
- Sulfite(c): symbol HC00096_c; in cytosol; fixed
- Sulfite(m): symbol HC00096_m; in mitochondrion
- Fructose(c): symbol HC00097_c; in cytosol; fixed
- Fructose(s): symbol HC00097_s; in extracellular_sinusoidal_space; fixed
- GDP-mannose(c): symbol HC00098_c; in cytosol; fixed
- Cysteine(c): symbol HC00099_c; in cytosol; fixed
- Cysteine(s): symbol HC00099_s; in extracellular_sinusoidal_space; fixed
- Cysteine(l): symbol HC00099_l; in lysosome
- Cysteine(m): symbol HC00099_m; in mitochondrion
- beta-Alanine(c): symbol HC00100_c; in cytosol
- beta-Alanine(s): symbol HC00100_s; in extracellular_sinusoidal_space; fixed
- beta-Alanine(m): symbol HC00100_m; in mitochondrion
- Propanoyl-CoA(c): symbol HC00101_c; in cytosol
- Propanoyl-CoA(m): symbol HC00101_m; in mitochondrion
- Propanoyl-CoA(p): symbol HC00101_p; in peroxysome
- THF(c): symbol HC00102_c; in cytosol; fixed
- THF(m): symbol HC00102_m; in mitochondrion; fixed
- Glucose-1P(c): symbol HC00103_c; in cytosol
- Glucose-1P(s): symbol HC00103_s; in extracellular_sinusoidal_space; fixed
- IDP(c): symbol HC00104_c; in cytosol
- IDP(s): symbol HC00104_s; in extracellular_sinusoidal_space; fixed
- UMP(r): symbol HC00105_r; in Golgi_EndoplasmaticReticulum
- UMP(c): symbol HC00105_c; in cytosol
- UMP(s): symbol HC00105_s; in extracellular_sinusoidal_space; fixed
- Uracil(c): symbol HC00106_c; in cytosol
- Uracil(s): symbol HC00106_s; in extracellular_sinusoidal_space; fixed
- Anthranilate(c): symbol HC00107_c; in cytosol
- 2-Oxobutyrate(c): symbol HC00108_c; in cytosol
- 2-Oxobutyrate(m): symbol HC00108_m; in mitochondrion
- DHAP(c): symbol HC00109_c; in cytosol
- DHAP(s): symbol HC00109_s; in extracellular_sinusoidal_space; fixed
- DHAP(p): symbol HC00109_p; in peroxysome
- CDP(c): symbol HC00110_c; in cytosol
- CDP(s): symbol HC00110_s; in extracellular_sinusoidal_space; fixed
- CDP(m): symbol HC00110_m; in mitochondrion
- Choline(c): symbol HC00112_c; in cytosol; fixed
- Choline(s): symbol HC00112_s; in extracellular_sinusoidal_space; fixed
- Chloride(c): symbol HC00113_c; in cytosol
- Chloride(s): symbol HC00113_s; in extracellular_sinusoidal_space
- Glycerol(c): symbol HC00114_c; in cytosol
- Glycerol(s): symbol HC00114_s; in extracellular_sinusoidal_space; fixed
- Glycerol(m): symbol HC00114_m; in mitochondrion
- Ribose-5P(r): symbol HC00115_r; in Golgi_EndoplasmaticReticulum
- Ribose-5P(c): symbol HC00115_c; in cytosol
- GAP(c): symbol HC00116_c; in cytosol
- PRPP(c): symbol HC00117_c; in cytosol
- PRPP(s): symbol HC00117_s; in extracellular_sinusoidal_space; fixed
- Ribose(c): symbol HC00119_c; in cytosol
- Ribose(s): symbol HC00119_s; in extracellular_sinusoidal_space; fixed
- Fumarate(c): symbol HC00120_c; in cytosol
- Fumarate(m): symbol HC00120_m; in mitochondrion
- Leucine(c): symbol HC00121_c; in cytosol; fixed
- Leucine(s): symbol HC00121_s; in extracellular_sinusoidal_space; fixed
- Leucine(l): symbol HC00121_l; in lysosome
- Leucine(m): symbol HC00121_m; in mitochondrion
- Galactose(c): symbol HC00122_c; in cytosol
- Galactose(s): symbol HC00122_s; in extracellular_sinusoidal_space; fixed
- Ferricytochrome_C(m): symbol HC00123_m; in mitochondrion
- Ferrocytochrome_C(m): symbol HC00124_m; in mitochondrion
- GSSG(c): symbol HC00125_c; in cytosol
- GSSG(s): symbol HC00125_s; in extracellular_sinusoidal_space; fixed
- GSSG(m): symbol HC00125_m; in mitochondrion
- CMP-N-acetylneuraminate(c): symbol HC00126_c; in cytosol; fixed
- CMP-N-acetylneuraminate(n): symbol HC00126_n; in nucleus
- Isopentenyl-PP(p): symbol HC00127_p; in peroxysome
- IMP(c): symbol HC00128_c; in cytosol
- IMP(s): symbol HC00128_s; in extracellular_sinusoidal_space; fixed
- dATP(c): symbol HC00129_c; in cytosol; fixed
- dATP(m): symbol HC00129_m; in mitochondrion
- Methanol(c): symbol HC00130_c; in cytosol; fixed
- Methanol(s): symbol HC00130_s; in extracellular_sinusoidal_space; fixed
- Putrescine(c): symbol HC00132_c; in cytosol
- Putrescine(s): symbol HC00132_s; in extracellular_sinusoidal_space; fixed
- Putrescine(m): symbol HC00132_m; in mitochondrion
- Histidine(c): symbol HC00133_c; in cytosol; fixed
- Histidine(s): symbol HC00133_s; in extracellular_sinusoidal_space; fixed
- Histidine(l): symbol HC00133_l; in lysosome
- Histidine(m): symbol HC00133_m; in mitochondrion
- Butyryl-CoA(c): symbol HC00134_c; in cytosol
- Butyryl-CoA(m): symbol HC00134_m; in mitochondrion
- Inositol(r): symbol HC00135_r; in Golgi_EndoplasmaticReticulum
- Inositol(c): symbol HC00135_c; in cytosol
- Inositol(s): symbol HC00135_s; in extracellular_sinusoidal_space; fixed
- N-Acetylglucosamine(r): symbol HC00138_r; in Golgi_EndoplasmaticReticulum
- N-Acetylglucosamine(c): symbol HC00138_c; in cytosol
- N-Acetylglucosamine(l): symbol HC00138_l; in lysosome
- 3-Methyl-2-oxobutyrate(m): symbol HC00139_m; in mitochondrion
- 5,10-Methylene-THF(c): symbol HC00140_c; in cytosol
- 5,10-Methylene-THF(m): symbol HC00140_m; in mitochondrion
- GMP(c): symbol HC00141_c; in cytosol
- GMP(s): symbol HC00141_s; in extracellular_sinusoidal_space; fixed
- GMP(m): symbol HC00141_m; in mitochondrion
- Adenine(c): symbol HC00144_c; in cytosol
- Adenine(s): symbol HC00144_s; in extracellular_sinusoidal_space; fixed
- Proline(c): symbol HC00145_c; in cytosol; fixed
- Proline(s): symbol HC00145_s; in extracellular_sinusoidal_space; fixed
- Proline(l): symbol HC00145_l; in lysosome
- Proline(m): symbol HC00145_m; in mitochondrion
- Malate(c): symbol HC00146_c; in cytosol
- Malate(m): symbol HC00146_m; in mitochondrion
- Asparagine(c): symbol HC00148_c; in cytosol; fixed
- Asparagine(s): symbol HC00148_s; in extracellular_sinusoidal_space; fixed
- Asparagine(l): symbol HC00148_l; in lysosome
- Asparagine(m): symbol HC00148_m; in mitochondrion
- Nicotinamide(c): symbol HC00149_c; in cytosol
- Nicotinamide(s): symbol HC00149_s; in extracellular_sinusoidal_space; fixed
- Palmitoyl-CoA(r): symbol HC00150_r; in Golgi_EndoplasmaticReticulum
- Palmitoyl-CoA(c): symbol HC00150_c; in cytosol
- Palmitoyl-CoA(m): symbol HC00150_m; in mitochondrion
- Palmitoyl-CoA(p): symbol HC00150_p; in peroxysome
- Homocysteine(c): symbol HC00151_c; in cytosol
- Citrate(c): symbol HC00153_c; in cytosol
- Citrate(s): symbol HC00153_s; in extracellular_sinusoidal_space; fixed
- Citrate(m): symbol HC00153_m; in mitochondrion
- Mannose(c): symbol HC00154_c; in cytosol
- Mannose(s): symbol HC00154_s; in extracellular_sinusoidal_space; fixed
- Propanoate(c): symbol HC00158_c; in cytosol
- Propanoate(s): symbol HC00158_s; in extracellular_sinusoidal_space; fixed
- Propanoate(m): symbol HC00158_m; in mitochondrion
- Acetoacetate(c): symbol HC00159_c; in cytosol
- Acetoacetate(s): symbol HC00159_s; in extracellular_sinusoidal_space; fixed
- Acetoacetate(m): symbol HC00159_m; in mitochondrion
- UDP-glucuronate(r): symbol HC00162_r; in Golgi_EndoplasmaticReticulum
- UDP-glucuronate(c): symbol HC00162_c; in cytosol; fixed
- Hydroxypyruvate(c): symbol HC00163_c; in cytosol
- Carbamoyl-P(c): symbol HC00164_c; in cytosol
- Carbamoyl-P(m): symbol HC00164_m; in mitochondrion
- 5-Methylthioadenosine(c): symbol HC00165_c; in cytosol; fixed
- Thymine(c): symbol HC00170_c; in cytosol
- Thymine(s): symbol HC00170_s; in extracellular_sinusoidal_space; fixed
- Thymine(m): symbol HC00170_m; in mitochondrion
- Agmatine(m): symbol HC00171_m; in mitochondrion
- Valine(c): symbol HC00174_c; in cytosol; fixed
- Valine(s): symbol HC00174_s; in extracellular_sinusoidal_space; fixed
- Valine(l): symbol HC00174_l; in lysosome
- Valine(m): symbol HC00174_m; in mitochondrion
- Glycerone(s): symbol HC00175_s; in extracellular_sinusoidal_space; fixed
- L-Lactate(c): symbol HC00177_c; in cytosol
- L-Lactate(s): symbol HC00177_s; in extracellular_sinusoidal_space; fixed
- L-Lactate(m): symbol HC00177_m; in mitochondrion
- L-Lactate(p): symbol HC00177_p; in peroxysome
- Cholesterol(r): symbol HC00178_r; in Golgi_EndoplasmaticReticulum; fixed
- Cholesterol(b): symbol HC00178_b; in bile_canaliculus; fixed
- Cholesterol(c): symbol HC00178_c; in cytosol
- Cholesterol(s): symbol HC00178_s; in extracellular_sinusoidal_space; fixed
- Cholesterol(l): symbol HC00178_l; in lysosome
- Threonine(c): symbol HC00179_c; in cytosol; fixed
- Threonine(s): symbol HC00179_s; in extracellular_sinusoidal_space; fixed
- Threonine(l): symbol HC00179_l; in lysosome
- Threonine(m): symbol HC00179_m; in mitochondrion
- Ethanolamine(c): symbol HC00180_c; in cytosol; fixed
- UDP-xylose(r): symbol HC00181_r; in Golgi_EndoplasmaticReticulum
- UDP-xylose(c): symbol HC00181_c; in cytosol; fixed
- Glucuronate(c): symbol HC00182_c; in cytosol; fixed
- 3PG(c): symbol HC00186_c; in cytosol
- 3PG(m): symbol HC00186_m; in mitochondrion
- Ribulose-5P(r): symbol HC00188_r; in Golgi_EndoplasmaticReticulum
- Ribulose-5P(c): symbol HC00188_c; in cytosol
- UDP-N-acetyl-D-galactosamine(c): symbol HC00190_c; in cytosol; fixed
- dADP(c): symbol HC00192_c; in cytosol
- dADP(m): symbol HC00192_m; in mitochondrion
- Acetone(s): symbol HC00193_s; in extracellular_sinusoidal_space; fixed
- Acetone(m): symbol HC00193_m; in mitochondrion
- Maltose(s): symbol HC00194_s; in extracellular_sinusoidal_space; fixed
- Oxalate(c): symbol HC00195_c; in cytosol
- Oxalate(m): symbol HC00195_m; in mitochondrion
- Adenosine(c): symbol HC00196_c; in cytosol
- Adenosine(s): symbol HC00196_s; in extracellular_sinusoidal_space; fixed
- Adenosine(m): symbol HC00196_m; in mitochondrion
- Sarcosine(c): symbol HC00197_c; in cytosol
- Sarcosine(s): symbol HC00197_s; in extracellular_sinusoidal_space; fixed
- Thymidine(c): symbol HC00198_c; in cytosol
- Thymidine(s): symbol HC00198_s; in extracellular_sinusoidal_space; fixed
- Thymidine(m): symbol HC00198_m; in mitochondrion
- Arachidonate(r): symbol HC00202_r; in Golgi_EndoplasmaticReticulum
- Arachidonate(c): symbol HC00202_c; in cytosol
- Arachidonate(s): symbol HC00202_s; in extracellular_sinusoidal_space; fixed
- Arachidonate(l): symbol HC00202_l; in lysosome
- Arachidonate(p): symbol HC00202_p; in peroxysome
- 3-Oxopropanoate(m): symbol HC00203_m; in mitochondrion
- Adenylyl_sulfate(c): symbol HC00204_c; in cytosol
- ACP(c): symbol HC00207_c; in cytosol
- D-Xylulose-5P(c): symbol HC00209_c; in cytosol
- Succinate_semialdehyde(m): symbol HC00210_m; in mitochondrion
- 4-Methyl-2-oxopentanoate(m): symbol HC00211_m; in mitochondrion
- 10-Formyl-THF(c): symbol HC00212_c; in cytosol
- 10-Formyl-THF(m): symbol HC00212_m; in mitochondrion
- Dimethylallyl-PP(p): symbol HC00213_p; in peroxysome
- 1,3DPG(c): symbol HC00214_c; in cytosol
- K+(c): symbol HC00216_c; in cytosol
- K+(s): symbol HC00216_s; in extracellular_sinusoidal_space; fixed
- dCMP(c): symbol HC00217_c; in cytosol
- Guanine(c): symbol HC00219_c; in cytosol
- Guanine(s): symbol HC00219_s; in extracellular_sinusoidal_space; fixed
- Lactose(s): symbol HC00220_s; in extracellular_sinusoidal_space; fixed
- Taurine(c): symbol HC00222_c; in cytosol
- Taurine(s): symbol HC00222_s; in extracellular_sinusoidal_space; fixed
- Taurine(p): symbol HC00222_p; in peroxysome
- Butyrate(c): symbol HC00223_c; in cytosol
- Butyrate(s): symbol HC00223_s; in extracellular_sinusoidal_space; fixed
- Lipoamide(m): symbol HC00225_m; in mitochondrion
- Palmitate(r): symbol HC00226_r; in Golgi_EndoplasmaticReticulum
- Palmitate(c): symbol HC00226_c; in cytosol
- Palmitate(s): symbol HC00226_s; in extracellular_sinusoidal_space; fixed
- Palmitate(l): symbol HC00226_l; in lysosome
- Palmitate(p): symbol HC00226_p; in peroxysome
- Pyridoxal(c): symbol HC00227_c; in cytosol
- Pyridoxal(s): symbol HC00227_s; in extracellular_sinusoidal_space; fixed
- Isomaltose(s): symbol HC00229_s; in extracellular_sinusoidal_space; fixed
- Nicotinate(c): symbol HC00230_c; in cytosol
- Nicotinate(s): symbol HC00230_s; in extracellular_sinusoidal_space; fixed
- Riboflavin(c): symbol HC00232_c; in cytosol
- Riboflavin(s): symbol HC00232_s; in extracellular_sinusoidal_space; fixed
- Glycerate(c): symbol HC00235_c; in cytosol
- Glycerate(m): symbol HC00235_m; in mitochondrion
- Hypoxanthine(c): symbol HC00238_c; in cytosol
- Hypoxanthine(s): symbol HC00238_s; in extracellular_sinusoidal_space; fixed
- Homoserine(c): symbol HC00239_c; in cytosol
- Homoserine(s): symbol HC00239_s; in extracellular_sinusoidal_space; fixed
- Dihydrobiopterin(c): symbol HC00242_c; in cytosol; fixed
- N-Acetylneuraminate(c): symbol HC00244_c; in cytosol; fixed
- N-Acetylneuraminate(n): symbol HC00244_n; in nucleus
- Tetrahydrobiopterin(c): symbol HC00245_c; in cytosol
- Mannose-6P(c): symbol HC00246_c; in cytosol
- Erythrose-4P(c): symbol HC00247_c; in cytosol
- H2S(c): symbol HC00250_c; in cytosol
- H2S(s): symbol HC00250_s; in extracellular_sinusoidal_space; fixed
- dGTP(c): symbol HC00252_c; in cytosol; fixed
- dGTP(s): symbol HC00252_s; in extracellular_sinusoidal_space; fixed
- dGTP(m): symbol HC00252_m; in mitochondrion
- HCO3-(b): symbol HC00253_b; in bile_canaliculus; fixed
- HCO3-(c): symbol HC00253_c; in cytosol
- HCO3-(s): symbol HC00253_s; in extracellular_sinusoidal_space
- HCO3-(m): symbol HC00253_m; in mitochondrion
- Inosine(c): symbol HC00255_c; in cytosol
- Inosine(s): symbol HC00255_s; in extracellular_sinusoidal_space; fixed
- Orotate(c): symbol HC00256_c; in cytosol
- Orotate(s): symbol HC00256_s; in extracellular_sinusoidal_space; fixed
- Uridine(c): symbol HC00259_c; in cytosol
- Uridine(s): symbol HC00259_s; in extracellular_sinusoidal_space; fixed
- Creatine(c): symbol HC00260_c; in cytosol
- Creatine(s): symbol HC00260_s; in extracellular_sinusoidal_space; fixed
- CDP-choline(r): symbol HC00263_r; in Golgi_EndoplasmaticReticulum
- CDP-choline(c): symbol HC00263_c; in cytosol
- Isocitrate(c): symbol HC00266_c; in cytosol
- Isocitrate(m): symbol HC00266_m; in mitochondrion
- Isocitrate(p): symbol HC00266_p; in peroxysome
- L-Xylulose(c): symbol HC00267_c; in cytosol
- Pyridoxine(c): symbol HC00268_c; in cytosol
- Pyridoxine(s): symbol HC00268_s; in extracellular_sinusoidal_space; fixed